Organism: Arthrobacter sp. (strain FB24)

Sub-pathway: heme O from protoheme
Step 1 of 1: Protoheme IX farnesyltransferase, gene ctaB (Arth_2098), UniProt A0JWQ8, EC 2.5.1.141
  heme b + (2E,6E)-farnesyl diphosphate + H2O = Fe(II)-heme o + diphosphate [RHEA:28070]
  Location: Cell membrane; Multi-pass membrane protein
  Function: Converts heme B (protoheme IX) to heme O by substitution of the vinyl group on carbon 2 of heme B porphyrin ring with a hydroxyethyl farnesyl side group.
  Evidence for the pathway: by sequence model

Pathway: heme O biosynthesis (porphyrin-containing compound metabolism) in Arthrobacter sp. (strain FB24).
